Type: complex
Organism: Homo sapiens

Targets:
[this complex] stabilizes IKBKB by binding. PMID 34180006

Regulator: TLR2-TLR10 toll-like receptor complex
Identifier: SIGNOR-C714
Members: TLR10, TLR2